Myostatin
Organism: Homo sapiens
SIGNOR pathway: SIGNOR-Myostatin

Myostatin (also known as growth differentiation factor 8, abbreviated GDF-8) is a myokine that inhibits myogenesis: muscle cell growth and differentiation. In humans it is encoded by the MSTN gene. Myostatin is a secreted growth differentiation factor that is a member of the TGF beta protein family. Myostatin binds to the activin type II receptor, resulting in a recruitment of either coreceptor Alk-3 or Alk-4. This coreceptor then initiates a cell signaling cascade , which includes the activation of transcription factors in the SMAD family

Causal relations, from stimulus to outcome:
1. IGF1R (Insulin-like growth factor 1 receptor) up-regulates IGF1R by phosphorylation at Tyr973 (RLGNGVLyASVNPEY), Tyr1165 (RDIYETDyYRKGGKG).
  Evidence (PMID 7493944; in vitro): The insulin-like growth factor type I (IGF-I) receptor can become tyrosine phosphorylated and enzymatically activated either in response to ligand or because of the activity of the Src tyrosine kinase. We mapped the sites of IGF-I receptor autophosphorylation to peptides representing three different receptor domains: tyrosines 943 and 950 in the juxtamembrane region; tyrosines 1131, 1135, and 1136 within the kinase domain; and tyrosine 1316 in the carboxyl-terminal domain.
  Evidence (PMID 7493944; Homo sapiens): Insulin and insulin-like growth factor (IGF-I) receptors are heterotetrameric proteins consisting of two alpha-and two beta-subunits and members of the transmembrane tyrosine kinase receptors. Specific ligand binding to the receptor triggers a cascade of intracellular events, which begins with autophosphorylation of several tyrosine residues of the beta-subunit of the receptor.
2. IGF1R up-regulates the activity of IGF1R by phosphorylation at Tyr1161 (FGMTRDIyETDYYRK), Tyr1166 (DIYETDYyRKGGKGL), Tyr980 (YASVNPEyFSAADVY), Tyr1346 (SFDERQPyAHMNGGR).
  Evidence (PMID 8940173; in vitro): The insulin-like growth factor type I (IGF-I) receptor can become tyrosine phosphorylated and enzymatically activated either in response to ligand or because of the activity of the Src tyrosine kinaseWe mapped the sites of IGF-I receptor autophosphorylation to peptides representing three different receptor domains: tyrosines 943 and 950 in the juxtamembrane region; tyrosines 1131, 1135, and 1136 within the kinase domain; and tyrosine 1316 in the carboxyl-terminal domain.
  Evidence (PMID 7493944; Homo sapiens): Insulin and insulin-like growth factor (igf-i) receptors are heterotetrameric proteins consisting of two alpha-and two beta-subunits and members of the transmembrane tyrosine kinase receptors. Specific ligand binding to the receptor triggers a cascade of intracellular events, which begins with autophosphorylation of several tyrosine residues of the beta-subunit of the receptor.
  Evidence (PMID 7493944; in vitro): The insulin-like growth factor type I (IGF-I) receptor can become tyrosine phosphorylated and enzymatically activated either in response to ligand or because of the activity of the Src tyrosine kinase. We mapped the sites of IGF-I receptor autophosphorylation to peptides representing three different receptor domains: tyrosines 943 and 950 in the juxtamembrane region; tyrosines 1131, 1135, and 1136 within the kinase domain; and tyrosine 1316 in the carboxyl-terminal domain.
3. IGF1R up-regulates PDPK1 by phosphorylation at Tyr373 (SEDDEDCyGNYDNLL), Tyr376 (DEDCYGNyDNLLSQF).
  Evidence (PMID 20643654; Homo sapiens): Previous studies indicate that optimal activation of PDK1 requires phosphorylation of Tyr373/376 (11, 12, 14, 17), and growth factor receptor activation leads to PDK1 recruitment to the plasma membrane, followed by sequential phosphorylation of Tyr9 and then Tyr373/376
  Evidence (PMID 20643654; Homo sapiens): Previous studies indicate that optimal activation of PDK1 requires phosphorylation of Tyr373/376, and growth factor receptor activation leads to PDK1 recruitment to the plasma membrane, followed by sequential phosphorylation of Tyr9 and then Tyr373/376
  Evidence (PMID 20044479; in vitro): IGF-1R Directly Interacts with and Phosphorylates PDK1 in Vitro
  Evidence (PMID 20044479; Homo sapiens): We have described that upon ligand binding, igf-1r directly interacts with and phosphorylates pdk1 at tyr373/376
4. IGF1R up-regulates the activity of AKT (protein family) (indirect).
  Evidence (PMID 11715022; Mus musculus, C2C12 cell): we show that IGF-1 unexpectedly acts via Akt to antagonize calcineurin signalling during myotube hypertrophy.
5. PIK3CA (Phosphatidylinositol 4,5-bisphosphate 3-kinase catalytic subunit alpha isoform) up-regulates the activity of AKT (protein family) (indirect).
  Evidence (PMID 19573809; Homo sapiens, breast cancer cell): However, here we show through phosphoprotein profiling and functional genomic studies that many PIK3CA mutant cancer cell lines and human breast tumors exhibit only minimal AKT activation and a diminished reliance on AKT for anchorage-independent growth
6. PIK3CA up-regulates the quantity of PIP3 (small molecule) by chemical modification.
  Evidence (PMID 24647478; Homo sapiens; AKT is a serine-threonine protein kinase that plays important roles in cell growth, proliferation and apoptosis. It is activated after binding to phosphatidylinositol phosphates (PIPs) with phosphate s at positions 3, 4 and 3,4,5 on the inositol ring): Stimulation of tyrosine kinase receptors initiates a signaling cascade that activates pi3k. Activated pi3k uses pip2 to generate pip3, which recruit akt to the plasma membrane through its pleckstrin homology (ph) domain, permitting its activation by pdks.
  Evidence (PMID 24367090; Homo sapiens; AKT is a serine-threonine protein kinase that plays important roles in cell growth, proliferation and apoptosis. It is activated after binding to phosphatidylinositol phosphates (PIPs) with phosphate s at positions 3, 4 and 3,4,5 on the inositol ring): Insulin activation of phosphoinositide 3-kinase (pi3k) signaling regulates glucose homeostasis through the production of phosphatidylinositol 3,4,5-trisphosphate (pip3). The dual-specificity phosphatase and tensin homolog deleted on chromosome 10 (pten) blocks pi3k signaling by dephosphorylating pip3, and is inhibited through its interaction with phosphatidylinositol 3,4,5-trisphosphate-dependent rac exchanger 2
7. PIK3CA up-regulates the activity of AKT (protein family) by phosphorylation.
  Evidence (PMID 12167717; Homo sapiens): PKB induction requires phosphorylation of two critical residues, threonine 308 in the activation loop and serine 473 near the carboxyl terminus. Membrane localization of PKB was found to be a primary determinant of serine 473 phosphorylation. PI3K activity was equally important for promoting phosphorylation of serine 473,
8. PIP3 (small molecule) up-regulates the activity of AKT (protein family) by relocalization.
  Evidence (PMID 23633519; Homo sapiens, prostate gland cancer cell): Akt is a serine-threonine protein kinase that plays important roles in cell growth, proliferation and apoptosis. It is activated after binding to phosphatidylinositol phosphates pips) with phosphate groups at positions 3,4 and 3,4,5 on the inositol ring.
  Evidence (PMID 23119004; Homo sapiens): Binding of IGF to IGF-1R activates PI3K to generate PIP3 which in turn recruits and activates proteins that contain a pleckstrin homology ph) domain, including AKT and PDK1.
9. PIP3 (small molecule) up-regulates the activity of PDPK1 by chemical activation.
  Evidence (PMID 9094314; in vitro): We tested the kinase in the presence of several inositol phospholipids and found that only low micromolar concentrations of the D enantiomers of either phosphatidylinositol 3,4,5-triphosphate (PtdIns(3,4,5)P3) or PtdIns(3,4)P2 were effective in potently activating the kinase, which has been named PtdIns(3,4,5)P3-dependent protein kinase-1 (PDK1)
  Evidence (PMID 19951971; Homo sapiens): PIP3 recruits PDK1 and AKT to the plasma membrane, where PDK1 phosphorylates AKT on Thr308 in the activation loop of the kinase domain.
10. PIP3 (small molecule) up-regulates the activity of PDPK1 by relocalization.
  Evidence (PMID 21798082; Homo sapiens): Pip3 acts in turn as a docking site for two kinases, phosphoinositide-dependent kinase 1 (PDK1) and AKT, and the subsequent phosphorylation of AKT at serine 308 by PDK1, leading to AKT activation.
  Evidence (PMID 9637919; Chlorocebus aethiops): In response to PDGF, binding of ptdlns (3,4,5)p3 and/or ptdlns(3,4)p2 to the PH domain of PDK-1 causes its translocation to the plasma membrane where it co-localises with PKB, significantly contributing to the scale of PKB activation.
11. PIP3 (small molecule) up-regulates AKT (protein family) by relocalization.
  Evidence (PMID 8645147; Rattus norvegicus): Activated hyperphosphorylated Akt-1 bound to Ptd Ins(3,4,5)P3 -containing vesicles in a similar manner to the inactive dephosphorylated enzyme
12. PDPK1 (3-phosphoinositide-dependent protein kinase 1) destabilizes PDPK1 by phosphorylation at Ser241 (SKQARANsFVGTAQY).
  Evidence (PMID 12177059; in vitro): PDK1 kinase activity is negatively regulated by binding to 14-3-3 through the PDK1 autophosphorylation site Ser-241. PDK1 binds to 14-3-3 in vivo and in vitro through the residues surrounding the autophosphorylation site Ser-241 and that the association is achieved only when Ser-241 has been phosphorylated
13. PDPK1 up-regulates the activity of AKT (protein family) by phosphorylation at Thr308 (KDGATMKtFCGTPEY).
  Evidence (PMID 15718470; Homo sapiens): Akt/PKB activation requires the phosphorylation of Thr308 in the activation loop by the phosphoinositide-dependent kinase 1 (PDK1) and Ser473 within the carboxyl-terminal hydrophobic motif by an unknown kinase.
  Evidence (PMID 15743829; Homo sapiens): 3-phosphoinositide-dependent kinase 1 (PDK1) phosphorylates the activation loop of a number of protein serine/threonine kinases of the AGC kinase superfamily, including protein kinase B (PKB; also called Akt),
  Evidence (PMID 10226025; Rattus norvegicus, brain): Protein kinase B (PKB) is activated by phosphorylation of Thr308 and of Ser473. Thr308 is phosphorylated by the 3-phosphoinositide-dependent protein kinase-1 (PDK1) but the identity of the kinase that phosphorylates Ser473 (provisionally termed PDK2) is unknown.
  Evidence (PMID 9512493; Homo sapiens, muscle, skeletal muscle, myotube): The activation of PKBbeta and PKBamma by PDK11 was accompanied by the phosphorylation of the residues equivalent to Thr308 in PKBalpha, namely Thr309 (PKBbeta) and Thr305 (PKBgamma)
  Evidence (PMID 12808134; Mus musculus): Akt1 and akt2 are phosphorylated and activated by the protein kinase pdk1 at thr-308 or thr-309, respectively, in the activation t-loop, and further activation occurs through phosphorylation at ser-473 or ser-474, respectively. In this paper, we demonstrate that this is indeed the case, and report the purification and initial characterization of a 3 phosphoinositide-dependent protein kinase, pdk1, which activates pkb by phosphorylating it at thr308. Akt is directly phosphorylated and activated by pdk1. Akt/pkb activation requires the phosphorylation of thr308 in the activation loop by the phosphoinositide-dependent kinase 1 (pdk1).
14. PDPK1 up-regulates the activity of PDPK1 by phosphorylation at Ser241 (SKQARANsFVGTAQY).
  Evidence (PMID 11481331; Homo sapiens): In terms of the modulation of PDK1 activity by reversible phosphorylation, five pS sites have been identified on PDK1 in vivo, but only one of these sites, Ser-241 in the activation loop of PDK1, is essential for activity. It seems likely that PDK1 autophosphorylates itself on this residue.
  Evidence (PMID 10455013; Homo sapiens): Pdk1 is itself phosphorylated in vivo and whether phosphorylation plays a role in regulating its activity/ phosphorylation of ser-241 is essential for the activity of 3-phosphoinositide-dependent protein kinase-1
15. PDPK1 acts, with unknown effect, on PDPK1 by phosphorylation at Ser410 (GLPQRSGsNIEQYIH), Ser25 (VVLCSCPsPSMVRTQ), Ser396 (SSSSSSHsLSASDTG), Ser393 (MQVSSSSsSHSLSAS).
  Evidence (PMID 10455013; Homo sapiens): 3-phosphoinositide-dependent protein kinase-1 (pdk1) expressed in unstimulated 293 cells was phosphorylated at ser-25, ser-241, ser-393, ser-396 and ser-410 and the level of phosphorylation of each site was unaffected by stimulation with insulin-like growth factor-1. Mutation of ser-241 to ala abolished pdk1 activity, whereas mutation of the other phosphorylation sites individually to ala did not affect pdk1 activity
16. PDPK1 up-regulates AKT (protein family) by phosphorylation.
  Evidence (PMID 21798082; Homo sapiens): Positive feedback involves mtorc2, which phosphorylates akt at serine 473, a phosphorylation required for maximum activation of akt in addition to phosphorylation at threonine 308 by pdk1.
17. AKT (protein family: AKT1, AKT2, AKT3) down-regulates the activity of FOXO1 by phosphorylation at Thr24 (LPRPRSCtWPLPRPE), Ser319 (TFRPRTSsNASTISG), Ser256 (SPRRRAAsMDNNSKF).
  Evidence (PMID 21440011; Homo sapiens): Phosphorylation of FoxOs by Akt inhibits transcriptional functions of FoxOs and contributes to cell survival, growth and proliferation.The PI3K/Akt signaling regulates cell proliferation and survival in part by phosphorylating FoxOs to promote their interaction with 14-3-3 protein that results in nuclear exclusion and eventual ubiquitin proteasome pathway (UPP)-dependent degradation of FoxOs
  Evidence (PMID 21798082; Homo sapiens): Akt inactivates protein degradation by phosphorylating and thus repressing the transcription factors of the foxo family, and stimulates protein synthesis via the mammalian target of rapamycin (mtor) and glycogen synthase kinase 3b (gsk3b).
  Evidence (PMID 18423396; Mus musculus, MEF cell): Akt1/PKBalpha was found to be the major regulator of phosphorylation and nuclear export of FoxO1, whose presence in the nucleus strongly attenuates adipocyte differentiation
  Evidence (PMID 10377430; in vitro, CV-1 cell): Here we show that the activation of phosphatidylinositol 3 (PI3) kinase by extracellular growth factors induces phosphorylation, nuclear export, and transcriptional inactivation of FKHR1, a member of the FKHR subclass of the forkhead family of transcription factors. Protein kinase B (PKB)/Akt, a key mediator of PI3 kinase signal transduction, phosphorylated recombinant FKHR1 in vitro at threonine-24 and serine-253. Mutants FKHR1(T24A), FKHR1(S253A), and FKHR1(T24A/S253A) were resistant to both PKB/Akt-mediated phosphorylation and PI3 kinase-stimulated nuclear export.
  Evidence (PMID 11237865; Homo sapiens): The transcription factor, forkhead in rhabdomyosarcoma (fkhr), is phosphorylated at three amino acid residues (thr-24, ser-256 and ser-319) by protein kinase b (pkb)alpha.Fkhr (forkhead in rhabdomyosarcoma), afx (all1 fused gene from chromosome x) and fkhrl1 (fkhr-like 1) are phosphorylated directly by pkb in cells, preventing them from stimulating gene transcription and leading to their exit from the nucleus
  Evidence (PMID 10377430; in vitro, CV-1 cell): Here we show that the activation of phosphatidylinositol 3 (PI3) kinase by extracellular growth factors induces phosphorylation, nuclear export, and transcriptional inactivation of FKHR1, a member of the FKHR subclass of the forkhead family of transcription factors. Protein kinase B (PKB)/Akt, a key mediator of PI3 kinase signal transduction, phosphorylated recombinant FKHR1 in vitro at threonine-24 and serine-253. Mutants FKHR1(T24A), FKHR1(S253A), and FKHR1(T24A/S253A) were resistant to both PKB/Akt-mediated phosphorylation and PI3 kinase-stimulated nuclear export. These results indicate that phosphorylation by PKB/Akt negatively regulates FKHR1 by promoting export from the nucleus.
  Evidence (PMID 30519351; Homo sapiens, PANC-1 cell): The results showed that TNC induced the cytoplasmic translocation of pFOXO1 via regulation of AKT activation. As shown in Fig. 3C, stimulation of PANC-1 cells with exogenous TNC markedly increased the phosphorylation of AKT and FOXO1. Our study showed that pFOXO1 translocates from the nucleus to the cell cytoplasm after exogenous TNC treatment, which indicates that its transcriptional activity was inhibited.
18. AKT (protein family) down-regulates SMAD3 by binding.
  Evidence (PMID 15048128; Homo sapiens): Pkb inhibits smad3 by preventing its phosphorylation, binding to smad4 and nuclear translocation. [...] Regulation of smad3 by pkb occurs through a kinase-activity-independent mechanism, resulting in a decrease in smad3-mediated transcription and protection of cells against tgf-beta-induced apoptosis.
19. AKT (protein family) down-regulates FOXO1 by relocalization.
  Evidence (PMID 18423396; Mus musculus, MEF cell): Akt1/PKBalpha was found to be the major regulator of phosphorylation and nuclear export of FoxO1, whose presence in the nucleus strongly attenuates adipocyte differentiation
20. SMAD3 (SMAD family member 3) up-regulates the activity of SMAD3 by binding.
  Evidence (PMID 9670020; Chlorocebus aethiops): Smad2 and Smad3 form homo-oligomers upon phosphorylation by the constitutively active TGF-beta type I receptor, and this oligomerization does not require Smad4
21. SMAD3 up-regulates the activity of SMAD4 by binding.
  Evidence (PMID 9843571; Homo sapiens): TGF-² treatment initiates a kinase cascade that results in the phosphorylation of Smad3, followed by its heteromerization with Smad4 and subsequent translocation into the nucleus.
22. SMAD3 down-regulates the activity of MYOD1 by binding.
  Evidence (PMID 11711431; Mus musculus, C2C12 cell): We show that the TGF-beta intracellular effector Smad3, but not Smad2, mediates the inhibition of myogenic differentiation in MyoD-expressing C3H10T1/2 cells and C2C12 myoblasts by repressing the activity of the MyoD family of transcriptional factors.
23. FOXO1 (Forkhead box protein O1) increases the expression of FBXO32 by transcriptional regulation (indirect).
  Evidence (PMID 15109499; Mus musculus, C2C12 cell): The activity of the PI3K/AKT pathway decreases, leading to activation of Foxo transcription factors and atrogin-1 induction. IGF-1 treatment or AKT overexpression inhibits Foxo and atrogin-1 expression.
  Evidence (PMID 21798082; Homo sapiens): Foxo factors are required for the transcriptional regulation of the ubiquitin ligases atrogin-1, also called muscle atrophy f-box (mafbx) and muscle ring finger 1 (murf1), leading to the ubiquitylation of myosin and other muscle proteins, and their degradation via the proteasome.
24. MYOD1 (Myoblast determination protein 1) increases the expression of FST by transcriptional regulation (indirect).
  Evidence (PMID 15130492; Mus musculus, C2C12 cell): MyoD, CREB, and NFAT Mediate the Transcriptional Activation of the Follistatin Promoter Induced by TSA
25. FBXO32 (F-box only protein 32) destabilizes MYOD1 by ubiquitination.
  Evidence (PMID 19319192; Homo sapiens, skeletal muscle): Here we present evidence that mafbx targets myod for degradation in several models of skeletal muscle atrophy.
26. FBXO32 destabilizes MYOD1 by binding.
  Evidence (PMID 19319192; Mus musculus, C2C12 cell): We previously showed that the level of MAFbx protein increased in skeletal muscle during aging and/or food deprivation. Immunoprecipitation of the SCFMAFbx complexes from mouse atrophic muscles exhibited ubiquitination activity by using MyoD as substrate. Food deprivation and oxidative stress–induced atrophy increase polyubiquitination by the SCFMAFbx pathway and degradation of MyoD by the proteasome
27. FBXO32 up-regulates Muscle_atrophy (phenotype) (indirect).
  Evidence (PMID 25096180; Mus musculus): Muscle RING finger 1 (MuRF1) and muscle atrophy F-box (MAFbx)/atrogin-1 were identified more than 10 years ago as two muscle-specific E3 ubiquitin ligases that are increased transcriptionally in skeletal muscle under atrophy-inducing conditions, making them excellent markers of muscle atrophy
  Evidence (PMID 20871233; Mus musculus, skeletal muscle): Atrogin-1, but not MuRF-1, was induced at both the gene and protein level as ApcMin/+ mice aged from 3 to 6 months of age, going from a pre-cachectic to a cachectic state. Atrogin-1 mRNA and protein levels were also elevated in ApcMin/+ mice when we over-expressed IL-6 in the circulation.
  Evidence (PMID 11717410; Mus musculus, skeletal muscle): Atrogin-1 is one of the few examples of an F-box protein or Ub-protein ligase (E3) expressed in a tissue-specific manner and appears to be a critical component in the enhanced proteolysis leading to muscle atrophy in diverse diseases
28. FBXO32 up-regulates the activity of Muscle_atrophy (phenotype) (indirect).
  Evidence (PMID 25549588; Mus musculus): Muscle-specific ubiq- uitin ligases, muscle-specific RING-finger 1 (MURF1; also known as TRIM63)12 and atrogin 1 (also known as MAFBX)8, are markedly induced in almost all types of atrophy.
29. FST (Follistatin) down-regulates the activity of MSTN by binding.
  Evidence (PMID 24627466; Mus musculus): Follistatin (FST) is a member of the tissue growth factor beta family and is a secreted glycoprotein that antagonizes many members of the family, including activin A, growth differentiation factor 11, and myostatin. FST315-deltaHBS-Fc induced improvements in muscle repair after injury/atrophy by modulating the early inflammatory phase allowing for increased macrophage density, and Pax7-positive cells leading to an accelerated restoration of myofibers and muscle function.
  Evidence (PMID 11459935; Mus musculus): Binding of myostatin to Act RIIB could be inhibited by the activin-binding protein follistatin and, at higher concentrations, by the myostatin propeptide. T
30. FST down-regulates the activity of INHBA by binding.
  Evidence (PMID 24627466; Mus musculus, skeletal muscle satellite cell): Follistatin (FST) is a member of the tissue growth factor β family and is a secreted glycoprotein that antagonizes many members of the family, including activin A, growth differentiation factor 11, and myostatin.  FST315-ΔHBS-Fc induced improvements in muscle repair after injury/atrophy by modulating the early inflammatory phase allowing for increased macrophage density, and Pax7-positive cells leading to an accelerated restoration of myofibers and muscle function.
  Evidence (PMID 22037168; Homo sapiens): Blocking activin action by pre-treatment with its binding protein, follistatin, modifies the inflammatory cytokine cascade, and reduces the severity of the subsequent inflammatory response and mortality
31. MSTN (Growth/differentiation factor 8) down-regulates the activity of AKT (protein family) (indirect).
  Evidence (PMID 19357233; Homo sapiens): In the current study, it was demonstrated that myostatin inhibits activation of Akt, in both myoblasts and myotubes.
32. MSTN up-regulates the activity of ACVR2B by binding.
  Evidence (PMID 11459935; Mus musculus): The purified C-terminal myostatin dimer was capable of binding the activin type II receptors, Act RIIB and, to a lesser extent, Act RIIA
33. INHBA (Inhibin beta A chain) up-regulates the activity of ACVR2B by binding.
  Evidence (PMID 8622651; Homo sapiens): Activin binds directly to ActR-IIB, and this complex associates with ActR-IB, which does not bind ligand on its own. In the resulting complex, ActR-IB becomes hyperphosphorylated, and this requires the kinase activity of ActR-IIB.
34. ACVR2B (Activin receptor type-2B) up-regulates the activity of SMAD3 by phosphorylation.
  Evidence (PMID 21966641; Mus musculus): It has been suggested that binding of myostatin to the ActRIIB results in the phosphorylation of two serine residues of Smad2 or Smad3 at COOH domains
35. ACVR2B up-regulates the activity of SMAD2 by phosphorylation.
  Evidence (PMID 21966641; Mus musculus): It has been suggested that binding of myostatin to the ActRIIB results in the phosphorylation of two serine residues of Smad2 or Smad3 at COOH domains
36. ACVR2B up-regulates the activity of ACVR1B by phosphorylation at Thr206 (VQRTVARtIVLQEII).
  Evidence (PMID 8622651; Homo sapiens): Activin binds directly to ActR-IIB, and this complex associates with ActR-IB, which does not bind ligand on its own. In the resulting complex, ActR-IB becomes hyperphosphorylated, and this requires the kinase activity of ActR-IIB.
37. ACVR1B (Activin receptor type-1B) up-regulates the activity of SMAD3 by phosphorylation.
  Evidence (PMID 14517293; Mus musculus): ActRIIB, and then partners with a type I receptor, either activin receptor-like kinase 4 (ALK4 or ActRIB) or ALK5 (T²RI), to induce phosphorylation of Smad2/Smad3 and activate a TGF-²-like signaling pathway
38. ACVR1B up-regulates the activity of SMAD2 by phosphorylation.
  Evidence (PMID 14517293; Mus musculus): ActRIIB, and then partners with a type I receptor, either activin receptor-like kinase 4 (ALK4 or ActRIB) or ALK5 (T²RI), to induce phosphorylation of Smad2/Smad3 and activate a TGF-²-like signaling pathway
  Evidence (PMID 11389842; Homo sapiens; Indirect_regulation of phosphorylation): Nodal Induces Smad Phosphorylation through ALK4 in a Cripto-Dependent Manner
39. SMAD2 (SMAD family member 2) up-regulates the activity of SMAD4 by binding; regulator modified by phosphorylation:Ser465;Ser467.
  Evidence (PMID 11274206; Homo sapiens): the receptor-regulated Smad, such as Smad2, forms a heterocomplex with the co-mediator Smad, Smad4
40. SMAD2 up-regulates the activity of SMAD2 by binding.
  Evidence (PMID 9670020; Homo sapiens): Smad2 and Smad3 form homo-oligomers upon phosphorylation by the constitutively active TGF-beta type I receptor, and this oligomerization does not require Smad4

Genes: ACVR1B, ACVR2B, AKT1, AKT2, AKT3, FBXO32, FOXO1, FST, IGF1R, INHBA, MSTN, MYOD1, PDPK1, PIK3CA, SMAD2, SMAD3, SMAD4